Reaction: CMP (MNXM1103302) + Phosphatidylglycerophosphate (dioctadec-9-12-15-trienoyl, n-C18 3) (MNXM148431) = CDP-1,2-dioctadec-9-12-15-trienoylglycerol (MNXM148136) + sn-glycerol 3-phosphate (MNXM66)
Not balanced or not checked.
Compounds:
- CMP (MNXM1103302; chebi:60377), C9H12N3O8P, charge -2, SMILES NC1=NC(=O)N([C@@H]2O[C@H](COP(=O)([O-])[O-])[C@@H](O)[C@H]2O)C=C1
- Phosphatidylglycerophosphate (dioctadec-9-12-15-trienoyl, n-C18 3) (MNXM148431; biggM:pgp183_9_12_15)
- CDP-1,2-dioctadec-9-12-15-trienoylglycerol (MNXM148136; biggM:cdpdodec91215eg)
- sn-glycerol 3-phosphate (MNXM66; chebi:57597), C3H7O6P, charge -2, SMILES O=P([O-])([O-])OC[C@H](O)CO

The same reaction in each source database:
- BiGG: CMP C9H12N3O8P + H+ + Phosphatidylglycerophosphate (dioctadec-9-12-15-trienoyl, n-C18 3) = Glycerol 3-phosphate + CDP-1,2-dioctadec-9-12-15-trienoylglycerol

Names: Phosphatidylglycerol synthase (n-C18 3)

Source identifiers: BiGG PGSA183_9_12_15
MetaNetX MNXR102600
